Neopterin
Homo sapiens, Comparative Toxicogenomics Database, MeSH D019798

Interactions in context:
- Cannabidiol inhibits the reaction [[Plant Preparations results in increased activity of IDO1 protein] which results in increased abundance of Neopterin] (PMID 19167098)
- Dronabinol inhibits the reaction [[Plant Preparations results in increased activity of IDO1 protein] which results in increased abundance of Neopterin] (PMID 19167098)
- [Plant Preparations results in increased activity of IDO1 protein] which results in increased abundance of Neopterin (PMID 19167098)
